VRK2 (VRK serine/threonine kinase 2)
Homo sapiens, PhosphoSitePlus kinase-substrate dataset

Notation: residue and position, then seven residues on each side, with modifiable residues in lower case

Substrates (7):
- BANF1 (barrier to autointegration nuclear assembly factor 1): S4 ____MttsQkHRDFV in BAF (in vitro); T3 _____MttsQkHRDF in BAF (in vitro); T2 ______MttsQkHRD in BAF (in vitro)
- COIL (coilin): S184 NEEAKRKsPKKKEKC in Coilin_N (in vitro)
- DTNBP1 (dystrobrevin binding protein 1): S299 RAKPPsSssTCtDSA in Dysbindin (in vivo and in vitro); S297 ELRAKPPsSssTCtD in Dysbindin (in vivo and in vitro)
- GAPDH (glyceraldehyde-3-phosphate dehydrogenase): S151 LkIIsNAsCttNCLA (in vivo)
- IKBKB (inhibitor of nuclear factor kappa B kinase subunit beta): S177 AkELDQGsLCtsFVG in Pkinase (in vivo and in vitro); S181 DQGsLCtsFVGTLQy in Pkinase (in vivo and in vitro)
- PLK1 (polo like kinase 1): T210 YDGERKktLCGtPNy in Pkinase (in vivo and in vitro)
- USP25 (ubiquitin specific peptidase 25): T680 QPLVGIEtLPPDLRD (in vitro); S745 PEyLEQPsRSDFSKH (in vitro); T727 QkLRESEtSVTTAQA (in vitro)
